Glycolipid biosynthesis in Homo sapiens (Human) (part 2 of 2)

Class: Glycolipid biosynthesis

Member: 4-galactosyl-N-acetylglucosaminide 3-alpha-L-fucosyltransferase 9, gene FUT9, UniProt Q9Y231, EC 2.4.1.152
  a beta-D-galactosyl-(1->4)-N-acetyl-beta-D-glucosaminyl derivative + GDP-beta-L-fucose => a beta-D-galactosyl-(1->4)-[alpha-L-fucosyl-(1->3)]-N-acetyl-beta-D-glucosaminyl derivative + GDP + H(+) [RHEA:14257] PMID:10622713, PMID:11278338, PMID:12107078, PMID:18395013, PMID:23192350, PMID:23263199, PMID:29593094, PMID:37202521
  an alpha-Neu5Ac-(2->3)-beta-D-Gal-(1->4)-beta-D-GlcNAc-(1->3)-beta-D-Gal-(1->4)-beta-D-GlcNAc derivative + GDP-beta-L-fucose => an alpha-Neu5Ac-(2->3)-beta-D-Gal-(1->4)-beta-D-GlcNAc-(1->3)-beta-D-Gal-(1->4)-[alpha-L-Fuc-(1->3)]-beta-D-GlcNAc derivative + GDP + H(+) [RHEA:68044] PMID:11278338
  alpha-N-glycoloylneuraminosyl-(2->3)-beta-D-galactosyl-(1->4)-N-acetyl-beta-D-glucosaminyl-(1->3)-beta-D-galactosyl-(1->4)-N-acetyl-beta-D-glucosaminyl-(1->3)-beta-D-galactosyl-(1->4)-beta-D-glucosyl-(1<->1')-ceramide + GDP-beta-L-fucose => alpha-N-glycoloylneuraminosyl-(2->3)-beta-D-galactosyl-(1->4)-N-acetyl-beta-D-glucosaminyl-(1->3)-beta-D-galactosyl-(1->4)-[alpha-L-fucosyl-(1->3)]-N-acetyl-beta-D-glucosaminyl-(1->3)-beta-D-galactosyl-(1->4)-beta-D-glucosyl-(1<->1')-ceramide + GDP + H(+) [RHEA:48388]
  alpha-D-galactosyl-(1->3)-beta-D-galactosyl-(1->4)-N-acetyl-beta-D-glucosaminyl-(1->3)-beta-D-galactosyl-(1->4)-beta-D-glucosyl-(1<->1')-ceramide + GDP-beta-L-fucose => a neolactoside IV(3)-alpha-Gal,III(3)-alpha-Fuc-nLc4Cer + GDP + H(+) [RHEA:48380]
  a neolactoside nLc4Cer + GDP-beta-L-fucose => a neolactoside III(3)-alpha-Fuc-nLc4Cer + GDP + H(+) [RHEA:48376]
  an N-acetyl-alpha-neuraminyl-(2->3)-beta-D-galactosyl-(1->4)-N-acetyl-beta-D-glucosaminyl derivative + GDP-beta-L-fucose => an alpha-Neu5Ac-(2->3)-beta-D-Gal-(1->4)-[alpha-L-Fuc-(1->3)]-beta-D-GlcNAc derivative + GDP + H(+) [RHEA:56076] PMID:37202521
  beta-D-Gal-(1->4)-beta-D-GlcNAc-(1->3)-beta-D-Gal-(1->4)-D-Glc + GDP-beta-L-fucose => beta-D-Gal-(1->4)-[alpha-L-Fuc-(1->3)]-beta-D-GlcNAc-(1->3)-beta-D-Gal-(1->4)-D-Glc + GDP + H(+) [RHEA:77187] PMID:37202521
  an alpha-L-Fuc-(1->2)-beta-D-Gal-(1->4)-beta-D-GlcNAc derivative + GDP-beta-L-fucose => an alpha-L-Fuc-(1->2)-beta-D-Gal-(1->4)-[alpha-L-Fuc-(1->3)]-beta-D-GlcNAc derivative + GDP + H(+) [RHEA:77191] PMID:37202521
  Regulation: Activated by Mn2+.
  Location: Golgi apparatus, trans-Golgi network membrane; Single-pass type II membrane protein. Golgi apparatus membrane
  Evidence for the pathway: by similarity
Member: Beta-1,3-galactosyl-O-glycosyl-glycoprotein beta-1,6-N-acetylglucosaminyltransferase, gene GCNT1, UniProt Q02742, EC 2.4.1.102
  a 3-O-[beta-D-galactosyl-(1->3)-N-acetyl-alpha-D-galactosaminyl]-L-seryl-[protein] + UDP-N-acetyl-alpha-D-glucosamine => 3-O-{beta-D-galactosyl-(1->3)-[N-acetyl-beta-D-glucosaminyl-(1->6)]-N-acetyl-alpha-D-galactosaminyl}-L-seryl-[protein] + UDP + H(+) [RHEA:56212] PMID:1329093
  a 3-O-[beta-D-galactosyl-(1->3)-N-acetyl-alpha-D-galactosaminyl]-L-threonyl-[protein] + UDP-N-acetyl-alpha-D-glucosamine => a 3-O-{beta-D-galactosyl-(1->3)-[N-acetyl-beta-D-glucosaminyl-(1->6)]-N-acetyl-alpha-D-galactosaminyl}-L-threonyl-[protein] + UDP + H(+) [RHEA:56216] PMID:1329093
  a globoside GalGb4Cer + UDP-N-acetyl-alpha-D-glucosamine => a globoside GlcNAc-(beta1->6)-GalGb4Cer + UDP + H(+) [RHEA:56900]
  a ganglioside GA1 + UDP-N-acetyl-alpha-D-glucosamine => a ganglioside beta-D-GlcNAc-(1->6)-GA1 + UDP + H(+) [RHEA:69691]
  Location: Golgi apparatus membrane; Single-pass type II membrane protein
  Evidence for the pathway: by similarity
Member: CMP-N-acetylneuraminate-beta-galactosamide-alpha-2,3-sialyltransferase 1, gene ST3GAL1, UniProt Q11201, EC 2.4.3.4, 2.4.3.2
  a beta-D-galactosyl-(1->3)-N-acetyl-alpha-D-galactosaminyl derivative + CMP-N-acetyl-beta-neuraminate => an N-acetyl-alpha-neuraminyl-(2->3)-beta-D-galactosyl-(1->3)-N-acetyl-alpha-D-galactosaminyl derivative + CMP + H(+) [RHEA:21616] PMID:31784620, PMID:8027041
  a ganglioside GM1 + CMP-N-acetyl-beta-neuraminate => a ganglioside GD1a + CMP + H(+) [RHEA:48260] PMID:8027041
  a ganglioside GM1 (d18:1(4E)) + CMP-N-acetyl-beta-neuraminate => a ganglioside GD1a (d18:1(4E)) + CMP + H(+) [RHEA:18021] PMID:8027041
  ganglioside GM1 (d18:1(4E)/18:0) + CMP-N-acetyl-beta-neuraminate => ganglioside GD1a (18:1(4E)/18:0) + CMP + H(+) [RHEA:48248]
  a ganglioside GA1 + CMP-N-acetyl-beta-neuraminate => a ganglioside GM1b + CMP + H(+) [RHEA:48244] PMID:8027041
  a ganglioside GA1 (d18:1(4E)) + CMP-N-acetyl-beta-neuraminate => a ganglioside GM1b (d18:1(4E)) + CMP + H(+) [RHEA:47560]
  a ganglioside GD1b + CMP-N-acetyl-beta-neuraminate => a ganglioside GT1b + CMP + H(+) [RHEA:48240]
  a 3-O-[beta-D-galactosyl-(1->3)-N-acetyl-alpha-D-galactosaminyl]-L-threonyl-[protein] + CMP-N-acetyl-beta-neuraminate => a 3-O-[N-acetyl-alpha-neuraminyl-(2->3)-beta-D-galactosyl-(1->3)-N-acetyl-alpha-D-galactosaminyl]-L-threonyl-[protein] + CMP + H(+) [RHEA:56208] PMID:31719620
  a 3-O-[beta-D-galactosyl-(1->3)-N-acetyl-alpha-D-galactosaminyl]-L-seryl-[protein] + CMP-N-acetyl-beta-neuraminate => a 3-O-[N-acetyl-alpha-neuraminyl-(2->3)-beta-D-galactosyl-(1->3)-N-acetyl-alpha-D-galactosaminyl]-L-seryl-[protein] + CMP + H(+) [RHEA:56204] PMID:31719620
  Location: Golgi apparatus, Golgi stack membrane; Single-pass type II membrane protein. Golgi apparatus, trans-Golgi network membrane; Single-pass type II membrane protein. Secreted
  Function: A beta-galactoside alpha2->3 sialyltransferase involved in terminal sialylation of glycoproteins and glycolipids (PubMed:31784620, PubMed:8027041). Catalyzes the transfer of sialic acid (N-acetyl-neuraminic acid; Neu5Ac) from the nucleotide sugar donor CMP-Neu5Ac onto acceptor Galbeta-(1->3)-GalNAc-terminated glycoconjugates through an alpha2-3 linkage (PubMed:31784620, PubMed:8027041, PubMed:31719620). Adds sialic acid to the core 1 O-glycan, Galbeta-(1->3)-GalNAc-O-Ser/Thr, which is a major structure of mucin-type O-glycans. As part of a homeostatic mechanism that regulates CD8-positive T cell numbers, sialylates core 1 O-glycans of T cell glycoproteins, SPN/CD43 and PTPRC/CD45. Prevents premature apoptosis of thymic CD8-positive T cells prior to peripheral emigration, whereas in the secondary lymphoid organs controls the survival of CD8-positive memory T cells generated following a successful immune response (By similarity). Transfers sialic acid to asialofetuin, presumably onto Galbeta-(1->3)-GalNAc-O-Ser (By similarity). Sialylates GM1a, GA1 and GD1b gangliosides to form GD1a, GM1b and GT1b, respectively (By similarity) (PubMed:8027041).
  Evidence for the pathway: curator inference (PMID:8027041)
Member: CMP-N-acetylneuraminate-beta-galactosamide-alpha-2,3-sialyltransferase 2, gene ST3GAL2, UniProt Q16842, EC 2.4.3.4, 2.4.3.2
  a beta-D-galactosyl-(1->3)-N-acetyl-alpha-D-galactosaminyl derivative + CMP-N-acetyl-beta-neuraminate => an N-acetyl-alpha-neuraminyl-(2->3)-beta-D-galactosyl-(1->3)-N-acetyl-alpha-D-galactosaminyl derivative + CMP + H(+) [RHEA:21616] PMID:25916169, PMID:9266697
  a ganglioside GM1 + CMP-N-acetyl-beta-neuraminate => a ganglioside GD1a + CMP + H(+) [RHEA:48260] PMID:9266697
  a ganglioside GM1 (d18:1(4E)) + CMP-N-acetyl-beta-neuraminate => a ganglioside GD1a (d18:1(4E)) + CMP + H(+) [RHEA:18021] PMID:8920913, PMID:9266697
  ganglioside GM1 (d18:1(4E)/18:0) + CMP-N-acetyl-beta-neuraminate => ganglioside GD1a (18:1(4E)/18:0) + CMP + H(+) [RHEA:48248] PMID:8920913
  a ganglioside GA1 + CMP-N-acetyl-beta-neuraminate => a ganglioside GM1b + CMP + H(+) [RHEA:48244] PMID:8920913, PMID:9266697
  a ganglioside GA1 (d18:1(4E)) + CMP-N-acetyl-beta-neuraminate => a ganglioside GM1b (d18:1(4E)) + CMP + H(+) [RHEA:47560] PMID:8920913, PMID:9266697
  a ganglioside GD1b + CMP-N-acetyl-beta-neuraminate => a ganglioside GT1b + CMP + H(+) [RHEA:48240] PMID:9266697
  a ganglioside GD1b (d18:1(4E)) + CMP-N-acetyl-beta-neuraminate => a ganglioside GT1b (d18:1(4E)) + CMP + H(+) [RHEA:47572] PMID:9266697
  a globoside GalGb4Cer + CMP-N-acetyl-beta-neuraminate => a globoside MSGG + CMP + H(+) [RHEA:65372] PMID:12716912
  Location: Golgi apparatus, Golgi stack membrane; Single-pass type II membrane protein. Secreted
  Evidence for the pathway: curator inference (PMID:9266697)
Member: CMP-N-acetylneuraminate-beta-galactosamide-alpha-2,3-sialyltransferase 4, gene ST3GAL4, UniProt Q11206, EC 2.4.3.2, 2.4.3.4, 2.4.3.6
  a beta-D-galactosyl-(1->3)-N-acetyl-beta-D-galactosaminyl derivative + CMP-N-acetyl-beta-neuraminate => an N-acetyl-alpha-neuraminyl-(2->3)-beta-D-galactosyl-(1->3)-N-acetyl-beta-D-galactosaminyl derivative + CMP + H(+) [RHEA:52380] PMID:8288606
  a beta-D-galactosyl-(1->3)-N-acetyl-alpha-D-galactosaminyl derivative + CMP-N-acetyl-beta-neuraminate => an N-acetyl-alpha-neuraminyl-(2->3)-beta-D-galactosyl-(1->3)-N-acetyl-alpha-D-galactosaminyl derivative + CMP + H(+) [RHEA:21616] PMID:8288606
  a beta-D-galactosyl-(1->4)-N-acetyl-beta-D-glucosaminyl derivative + CMP-N-acetyl-beta-neuraminate => an N-acetyl-alpha-neuraminyl-(2->3)-beta-D-galactosyl-(1->4)-N-acetyl-beta-D-glucosaminyl derivative + CMP + H(+) [RHEA:52316] PMID:37632720, PMID:8288606, PMID:8611500
  a ganglioside GM1 (d18:1(4E)) + CMP-N-acetyl-beta-neuraminate => a ganglioside GD1a (d18:1(4E)) + CMP + H(+) [RHEA:18021] PMID:8288606
  a ganglioside GA1 (d18:1(4E)) + CMP-N-acetyl-beta-neuraminate => a ganglioside GM1b (d18:1(4E)) + CMP + H(+) [RHEA:47560] PMID:8288606
  a ganglioside GT1c (d18:1(4E)) + CMP-N-acetyl-beta-neuraminate => a ganglioside GQ1c (d18:1(4E)) + CMP + H(+) [RHEA:47588]
  a neolactoside nLc4Cer + CMP-N-acetyl-beta-neuraminate => a neolactoside IV(3)-alpha-NeuAc-nLc4Cer + CMP + H(+) [RHEA:65432] PMID:8611500
  a neolactoside nLc4Cer(d18:1(4E)) + CMP-N-acetyl-beta-neuraminate => a neolactoside IV(3)-alpha-NeuAc-nLc4Cer(d18:1(4E)) + CMP + H(+) [RHEA:18913] PMID:8611500
  an N(4)-{beta-D-Gal-(1->4)-beta-D-GlcNAc-(1->2)-alpha-D-Man-(1->3)-[beta-D-Gal-(1->4)-beta-D-GlcNAc-(1->2)-alpha-D-Man-(1->6)]-beta-D-Man-(1->4)-beta-D-GlcNAc-(1->4)-[alpha-L-Fuc-(1->6)]-beta-D-GlcNAc}-L-asparaginyl-[protein] + 2 CMP-N-acetyl-beta-neuraminate => an N(4)-{alpha-Neu5Ac-(2->3)-beta-D-Gal-(1->4)-beta-D-GlcNAc-(1->2)-alpha-D-Man-(1->3)-[alpha-Neu5Ac-(2->3)-beta-D-Gal-(1->4)-beta-D-GlcNAc-(1->2)-alpha-D-Man-(1->6)]-beta-D-Man-(1->4)-beta-D-GlcNAc-(1->4)-[alpha-L-Fuc-(1->6)]-beta-D-GlcNAc}-L-asparaginyl-[protein] + 2 CMP + 2 H(+) [RHEA:85299] PMID:37632720
  an N(4)-{alpha-Neu5Ac-(2->6)-beta-D-Gal-(1->4)-beta-D-GlcNAc-(1->2)-alpha-D-Man-(1->3)-[beta-D-Gal-(1->4)-beta-D-GlcNAc-(1->2)-alpha-D-Man-(1->6)]-beta-D-Man-(1->4)-beta-D-GlcNAc-(1->4)-[alpha-L-Fuc-(1->6)]-beta-D-GlcNAc}-L-asparaginyl-[protein] + CMP-N-acetyl-beta-neuraminate => an N(4)-{alpha-Neu5Ac-(2->6)-beta-D-Gal-(1->4)-beta-D-GlcNAc-(1->2)-alpha-D-Man-(1->3)-[alpha-Neu5Ac-(2->3)-beta-D-Gal-(1->4)-beta-D-GlcNAc-(1->2)-alpha-D-Man-(1->6)]-beta-D-Man-(1->4)-beta-D-GlcNAc-(1->4)-[alpha-L-Fuc-(1->6)]-beta-D-GlcNAc}-L-asparaginyl-[protein] + CMP + H(+) [RHEA:85295] PMID:37632720
  an N(4)-{beta-D-GlcNAc-(1->2)-alpha-D-Man-(1->3)-[beta-D-Gal-(1->4)-beta-D-GlcNAc-(1->2)-alpha-D-Man-(1->6)]-beta-D-Man-(1->4)-beta-D-GlcNAc-(1->4)-[alpha-L-Fuc-(1->6)]-beta-D-GlcNAc}-L-asparaginyl-[protein] + CMP-N-acetyl-beta-neuraminate => an N(4)-{beta-D-GlcNAc-(1->2)-alpha-D-Man-(1->3)-[alpha-Neu5Ac-(2->3)-beta-D-Gal-(1->4)-beta-D-GlcNAc-(1->2)-alpha-D-Man-(1->6)]-beta-D-Man-(1->4)-beta-D-GlcNAc-(1->4)-[alpha-L-Fuc-(1->6)]-beta-D-GlcNAc}-L-asparaginyl-[protein] + CMP + H(+) [RHEA:85287] PMID:37632720
  an N(4)-{beta-D-Gal-(1->4)-beta-D-GlcNAc-(1->2)-alpha-D-Man-(1->3)-[alpha-Neu5Ac-(2->6)-beta-D-Gal-(1->4)-beta-D-GlcNAc-(1->2)-alpha-D-Man-(1->6)]-beta-D-Man-(1->4)-beta-D-GlcNAc-(1->4)-[alpha-L-Fuc-(1->6)]-beta-D-GlcNAc}-L-asparaginyl-[protein] + CMP-N-acetyl-beta-neuraminate => an N(4)-{alpha-Neu5Ac-(2->3)-beta-D-Gal-(1->4)-beta-D-GlcNAc-(1->2)-alpha-D-Man-(1->3)-[alpha-Neu5Ac-(2->6)-beta-D-Gal-(1->4)-beta-D-GlcNAc-(1->2)-alpha-D-Man-(1->6)]-beta-D-Man-(1->4)-beta-D-GlcNAc-(1->4)-[alpha-L-Fuc-(1->6)]-beta-D-GlcNAc}-L-asparaginyl-[protein] + CMP + H(+) [RHEA:85263] PMID:37632720
  an N(4)-{beta-D-Gal-(1->4)-beta-D-GlcNAc-(1->2)-alpha-D-Man-(1->3)-[beta-D-GlcNAc-(1->2)-alpha-D-Man-(1->6)]-beta-D-Man-(1->4)-beta-D-GlcNAc-(1->4)-[alpha-L-Fuc-(1->6)]-beta-D-GlcNAc}-L-asparaginyl-[protein] + CMP-N-acetyl-beta-neuraminate => an N(4)-{alpha-Neu5Ac-(2->3)-beta-D-Gal-(1->4)-beta-D-GlcNAc-(1->2)-alpha-D-Man-(1->3)-[beta-D-GlcNAc-(1->2)-alpha-D-Man-(1->6)]-beta-D-Man-(1->4)-beta-D-GlcNAc-(1->4)-[alpha-L-Fuc-(1->6)]-beta-D-GlcNAc}-L-asparaginyl-[protein] + CMP + H(+) [RHEA:85267] PMID:37632720
  an N(4)-{beta-D-Gal-(1->4)-beta-D-GlcNAc-(1->2)-alpha-D-Man-(1->3)-[beta-D-GlcNAc-(1->4)]-[beta-D-Gal-(1->4)-beta-D-GlcNAc-(1->2)-alpha-D-Man-(1->6)]-beta-D-Man-(1->4)-beta-D-GlcNAc-(1->4)-[alpha-L-Fuc-(1->6)]-beta-D-GlcNAc}-L-asparaginyl-[protein] + 2 CMP-N-acetyl-beta-neuraminate => an N(4)-{alpha-Neu5Ac-(2->3)-beta-D-Gal-(1->4)-beta-D-GlcNAc-(1->2)-alpha-D-Man-(1->3)-[beta-D-GlcNAc-(1->4)]-[alpha-Neu5Ac-(2->3)-beta-D-Gal-(1->4)-beta-D-GlcNAc-(1->2)-alpha-D-Man-(1->6)]-beta-D-Man-(1->4)-beta-D-GlcNAc-(1->4)-[alpha-L-Fuc-(1->6)]-beta-D-GlcNAc}-L-asparaginyl-[protein] + 2 CMP + 2 H(+) [RHEA:85371] PMID:37632720
  an N(4)-{beta-D-GlcNAc-(1->2)-alpha-D-Man-(1->3)-[beta-D-GlcNAc-(1->4)]-[beta-D-Gal-(1->4)-beta-D-GlcNAc-(1->2)-alpha-D-Man-(1->6)]-beta-D-Man-(1->4)-beta-D-GlcNAc-(1->4)-[alpha-L-Fuc-(1->6)]-beta-D-GlcNAc}-L-asparaginyl-[protein] + CMP-N-acetyl-beta-neuraminate => an N(4)-{beta-D-GlcNAc-(1->2)-alpha-D-Man-(1->3)-[beta-D-GlcNAc-(1->4)]-[alpha-Neu5Ac-(2->3)-beta-D-Gal-(1->4)-beta-D-GlcNAc-(1->2)-alpha-D-Man-(1->6)]-beta-D-Man-(1->4)-beta-D-GlcNAc-(1->4)-[alpha-L-Fuc-(1->6)]-beta-D-GlcNAc}-L-asparaginyl-[protein] + CMP + H(+) [RHEA:85383] PMID:37632720
  an N(4)-{beta-D-Gal-(1->4)-beta-D-GlcNAc-(1->2)-alpha-D-Man-(1->3)-[beta-D-GlcNAc-(1->4)]-[alpha-Neu5Ac-(2->6)-beta-D-Gal-(1->4)-beta-D-GlcNAc-(1->2)-alpha-D-Man-(1->6)]-beta-D-Man-(1->4)-beta-D-GlcNAc-(1->4)-[alpha-L-Fuc-(1->6)]-beta-D-GlcNAc}-L-asparaginyl-[protein] + CMP-N-acetyl-beta-neuraminate => an N(4)-{alpha-Neu5Ac-(2->3)-beta-D-Gal-(1->4)-beta-D-GlcNAc-(1->2)-alpha-D-Man-(1->3)-[beta-D-GlcNAc-(1->4)]-[alpha-Neu5Ac-(2->6)-beta-D-Gal-(1->4)-beta-D-GlcNAc-(1->2)-alpha-D-Man-(1->6)]-beta-D-Man-(1->4)-beta-D-GlcNAc-(1->4)-[alpha-L-Fuc-(1->6)]-beta-D-GlcNAc}-L-asparaginyl-[protein] + CMP + H(+) [RHEA:85379] PMID:37632720
  Location: Golgi apparatus, Golgi stack membrane; Single-pass type II membrane protein. Secreted
  Evidence for the pathway: curator inference (PMID:8288606)
Member: Lactosylceramide alpha-2,3-sialyltransferase, gene ST3GAL5, UniProt Q9UNP4, EC 2.4.3.9
  a beta-D-Gal-(1->4)-beta-D-Glc-(1<->1)-Cer(d18:1(4E)) + CMP-N-acetyl-beta-neuraminate => a ganglioside GM3 (d18:1(4E)) + CMP + H(+) [RHEA:18417] PMID:16934889, PMID:9822625
  ganglioside GA2 (d18:1(4E)/18:0) + CMP-N-acetyl-beta-neuraminate => ganglioside GM2 (d18:1(4E)/18:0) + CMP + H(+) [RHEA:41776] PMID:16934889
  a beta-D-Gal-(1<->1')-ceramide + CMP-N-acetyl-beta-neuraminate => N-acetyl-alpha-neuraminosyl-(2->3)-beta-D-galactosyl-(1<->1')-ceramide + CMP + H(+) [RHEA:41780] PMID:16934889
  a beta-D-galactosyl-(1<->1')-N-acylsphing-4-enine + CMP-N-acetyl-beta-neuraminate => a ganglioside GM4 (d18:1(4E)) + CMP + H(+) [RHEA:47600] PMID:16934889
  ganglioside GA1 (d18:1(4E)/18:0) + CMP-N-acetyl-beta-neuraminate => ganglioside GM1 (d18:1(4E)/18:0) + CMP + H(+) [RHEA:41784] PMID:16934889
  Location: Golgi apparatus membrane; Single-pass type II membrane protein
  Evidence for the pathway: curator inference (PMID:16934889, PMID:9822625)
Member: Alpha-N-acetylgalactosaminide alpha-2,6-sialyltransferase 3, gene ST6GALNAC3, UniProt Q8NDV1, EC 2.4.3.7
  an alpha-Neu5Ac-(2->3)-beta-D-Gal-(1->3)-D-GlcNAc derivative + CMP-N-acetyl-beta-neuraminate => an alpha-Neu5Ac-(2->3)-beta-D-Gal-(1->3)-[alpha-Neu5Ac-(2->6)]-D-GlcNAc derivative + CMP + H(+) [RHEA:53896] PMID:16169874, PMID:17123352
  a ganglioside GM1b (d18:1(4E)) + CMP-N-acetyl-beta-neuraminate => a ganglioside GD1alpha (d18:1(4E)) + CMP + H(+) [RHEA:41968] PMID:16169874, PMID:17123352
  a globoside MSGG + CMP-N-acetyl-beta-neuraminate => a globoside DSGG + CMP + H(+) [RHEA:56088] PMID:17123352
  3-O-[alpha-Neu5Ac-(2->3)-beta-D-Gal-(1->3)-alpha-D-GalNAc]-L-Ser-[protein] + CMP-N-acetyl-beta-neuraminate => a 3-O-{alpha-Neu5Ac-(2->3)-beta-D-Gal-(1->3)-[alpha-Neu5Ac-(2->6)]-alpha-D-GalNAc}-L-seryl-[protein] + CMP + H(+) [RHEA:65280] PMID:16169874, PMID:17123352
  3-O-[alpha-Neu5Ac-(2->3)-beta-D-Gal-(1->3)-alpha-D-GalNAc]-L-Thr-[protein] + CMP-N-acetyl-beta-neuraminate => a 3-O-{alpha-Neu5Ac-(2->3)-beta-D-Gal-(1->3)-[alpha-Neu5Ac-(2->6)]-alpha-D-GalNAc}-L-threonyl-[protein] + CMP + H(+) [RHEA:65284] PMID:16169874, PMID:17123352
  Location: Golgi apparatus membrane; Single-pass type II membrane protein
  Evidence for the pathway: curator inference (PMID:16169874, PMID:17123352)
Member: Alpha-N-acetyl-neuraminyl-2,3-beta-galactosyl-1,3-N-acetyl-galactosaminide alpha-2,6-sialyltransferase, gene ST6GALNAC4, UniProt Q9H4F1, EC 2.4.3.7
  an alpha-Neu5Ac-(2->3)-beta-D-Gal-(1->3)-D-GlcNAc derivative + CMP-N-acetyl-beta-neuraminate = an alpha-Neu5Ac-(2->3)-beta-D-Gal-(1->3)-[alpha-Neu5Ac-(2->6)]-D-GlcNAc derivative + CMP + H(+) [RHEA:53896]
  N-acetyl-alpha-neuraminosyl-(2->3)-beta-D-galactosyl-(1->3)-N-acetyl-D-galactosamine + CMP-N-acetyl-beta-neuraminate => N-acetyl-alpha-neuraminosyl-(2->3)-beta-D-galactosyl-(1->3)-[N-acetyl-alpha-neuraminosyl-(2->6)]-N-acetyl-D-galactosamine + CMP + H(+) [RHEA:65288]
  a ganglioside GM1b (d18:1(4E)) + CMP-N-acetyl-beta-neuraminate => a ganglioside GD1alpha (d18:1(4E)) + CMP + H(+) [RHEA:41968]
  3-O-[alpha-Neu5Ac-(2->3)-beta-D-Gal-(1->3)-alpha-D-GalNAc]-L-Ser-[protein] + CMP-N-acetyl-beta-neuraminate => a 3-O-{alpha-Neu5Ac-(2->3)-beta-D-Gal-(1->3)-[alpha-Neu5Ac-(2->6)]-alpha-D-GalNAc}-L-seryl-[protein] + CMP + H(+) [RHEA:65280]
  3-O-[alpha-Neu5Ac-(2->3)-beta-D-Gal-(1->3)-alpha-D-GalNAc]-L-Thr-[protein] + CMP-N-acetyl-beta-neuraminate => a 3-O-{alpha-Neu5Ac-(2->3)-beta-D-Gal-(1->3)-[alpha-Neu5Ac-(2->6)]-alpha-D-GalNAc}-L-threonyl-[protein] + CMP + H(+) [RHEA:65284]
  Location: Golgi apparatus membrane; Single-pass type II membrane protein
  Function: Transfers the sialyl group (N-acetyl-alpha-neuraminyl or NeuAc) from CMP-NeuAc to the GalNAc residue on the NeuAc-alpha-2,3-Gal-beta-1,3-GalNAc sequence of glycoproteins and glycolipids forming an alpha-2,6-linkage. Produces branched type disialyl structures by transfer of a sialyl group onto a GalNAc residue inside the backbone core chains. Prefers O-glycans to glycoproteins or glycolipids.
  Evidence for the pathway: by similarity
Member: Alpha-N-acetylgalactosaminide alpha-2,6-sialyltransferase 5, gene ST6GALNAC5, UniProt Q9BVH7, EC 2.4.99.-
  a ganglioside GM1b (d18:1(4E)) + CMP-N-acetyl-beta-neuraminate => a ganglioside GD1alpha (d18:1(4E)) + CMP + H(+) [RHEA:41968] PMID:12668675
  N-acetyl-alpha-neuraminosyl-(2->3)-beta-D-galactosyl-(1->3)-N-acetyl-beta-D-glucosaminyl-(1->3)-beta-D-galactosyl-(1->4)-beta-D-glucosyl-(1<->1')-N-acyl-sphing-4-enine + CMP-N-acetyl-beta-neuraminate => N-acetyl-alpha-neuraminosyl-(2->3)-beta-D-galactosyl-(1->3)-[N-acetyl-alpha-neuraminosyl-(2->6)]-N-acetyl-beta-D-glucosaminyl-(1->3)-beta-D-galactosyl-(1->4)-beta-D-glucosyl-(1<->1')-N-acyl-sphing-4-enine + CMP + H(+) [RHEA:47884] PMID:12668675
  Location: Golgi apparatus membrane; Single-pass type II membrane protein
  Evidence for the pathway: curator inference (PMID:12668675)
